Pathway figure: Why is a functional PHO pathway required by fungal pathogens to disseminate within a phosphate-rich host: A paradox explained by alkaline pH-simulated nutrient deprivation and expanded PHO pathway function
Paper: Why is a functional PHO pathway required by fungal pathogens to disseminate within a phosphate-rich host: A paradox explained by alkaline pH-simulated nutrient deprivation and expanded PHO pathway function. Sophie Lev, et al. PLoS Pathog. 2018 Jun;14(6):e1007021. PMC6013017, Fig 1

Caption: The core regulatory machinery of the PHO pathway consisting of the CDK complex and the transcription factor Pho4 is conserved across the fungal species shown. However, evidence of Pho2 coregulation is absent in the fungal pathogens analysed. Pho4-dependent genes were assigned to GO groups with only the most abundant groups displayed in the analysis. Data for the comparison were assembled from Ogawa, 2000 (S. cerevisiae) []; Ikeh, 2016 (C. albicans) []; He, 2017 (C. glabrata) []; and Toh-e, 2015 (C. neoformans) []. GO annotation for C. neoformans JEC21 is publicly available at http://www.uniprot.org/uniprot/?query=jec21&sort=score and https://genome.jgi.doe.gov/Cryne_JEC21_1/Cryne_JEC21_1.home.html. Phosphate homeostasis-related genes in C. neoformans (blue) were manually annotated based on S. cerevisiae GO groups. GO groups in common are color coded. Note for C. neoformans that “transmembrane transport” is a child GO term for “transport” emphasizing the role of Pho4-dependent nutrient transport in this pathogen.
